JAK/STAT pathway at a glance
JAK/STAT Activation: A General Mechanism for Bone Development, Homeostasis, and Regeneration. Alexandra Damerau, et al. Int J Mol Sci. 2020 Dec;21(23):9004. PMC7729940, F2

JAK/STAT pathway at a glance. (A) Cytokines interact with their corresponding receptor, which, after oligomerization, activates JAK and initiates JAK-mediated phosphorylation of its own cytoplasmic domain. Receptor phosphorylation causes STAT binding in close proximity to JAK that in turn mediates tyrosine-phosphorylation (p-Tyr) of the latter. STAT phosphorylation results in dimerization, nuclear translocation, DNA binding, and modulation of gene transcription. (I) All STAT can bind to interferon-γ (IFN-γ)-activated sequence (GAS) DNA motifs while (II) only STAT2 after forming a trimeric complex of STAT1–STAT2–IRF9 engages Interferon-stimulated Response Element (ISRE) DNA binding. (B) Four domains of JAK facilitate interaction with upstream receptors and promotion of kinase function (FERM domain), interaction with upstream receptors (SH2-like domain), control of kinase activity (pseudokinase domain), and trans-activation and tyrosine-phosphorylation of receptors, JAKs and STATs (kinase domain). The seven domains of STAT facilitate protein-protein interactions (N-terminal domain), protein–protein interactions and nuclear-localization (coiled-coil domain), nuclear import, DNA binding, and transcriptional activity (DNA-binding domain), structural organization and transcriptional activity (linker domain), dimerization and interaction with upstream receptors (SH2 domain), canonical signaling (transactivation domain), canonical and non-canonical functions (C-terminal domain).
